EC 2.1.1.170: 16S rRNA (guanine527-N7)-methyltransferase (BRENDA)
Reaction: S-adenosyl-L-methionine + guanine527 in 16S rRNA = S-adenosyl-L-homocysteine + N7-methylguanine527 in 16S rRNA
Class: Transferases > Transferring one-carbon groups > Methyltransferases
Synonyms: 16S rRNA methyltransferase, 16S rRNA methyltransferase RsmG, gidB, glucose-inhibited division protein B, ribosomal RNA small subunit methyltransferase G, rsmG, RsmG methyltransferase

Tanaka, Y.; Tokuyama, S.; Ochi, K. Activation of secondary metabolite-biosynthetic gene clusters by generating rsmG mutations in Streptomyces griseus (2009), J. Antibiot., 62, 669-673.
Organisms: Streptomyces griseus, Streptomyces griseus IFO13189
Protein: IFO13189 [Streptomyces griseus, Streptomyces griseus IFO13189]
Substrates and products: S-adenosyl-L-methionine + guanine527 in 16S rRNA -> S-adenosyl-L-homocysteine + N7-methylguanine527 in 16S rRNA (the methyltransferase RsmG methylates the N7 position of nucleotide G535 in 16S rRNA of Bacillus subtilis (corresponding to G527 in Escherichia coli)) [Streptomyces griseus, Streptomyces griseus IFO13189]
Function: malfunction (the rsmG mutants show impaired ability to form aerial mycelia, and are somewhat deficient in sporulation. rsmG mutants show greater ability (two- to threefold) to produce streptomycin. The rsmG mutant exhibits elevated levels of metK, strR, strB1, strF and strD expression compared with the wild-type strain at late growth phase (36 h), thus underlying the enhanced production of streptomycin in the rsmG mutant. rsmG mutation is effective not only for enhancement of streptomycin production but also for activation of silent or poorly expressed genes in Streptomyces griseus) [Streptomyces griseus]

Nishimura, K.; Hosaka, T.; Tokuyama, S.; Okamoto, S.; Ochi, K. Mutations in rsmG, encoding a 16S rRNA methyltransferase, result in low-level streptomycin resistance and antibiotic overproduction in Streptomyces coelicolor A3(2) (2007), J. Bacteriol., 189, 3876-3883.
Organisms: Streptomyces coelicolor, Streptomyces coelicolor A3(2)
Protein: rsmG (O54571) [Streptomyces coelicolor, Streptomyces coelicolor A3(2)]
Function: malfunction (that the DELTArsmG mutant lacks a 7-methylguanosine modification in the 16S rRNA (possibly at position G518, which corresponds to G527 of Escherichia coli). The DELTArsmG mutant exhibits enhanced protein synthetic activity during the late growth phase. The DELTArsmG mutant shows neither greater stability of the 70S ribosomal complex nor increased expression of ribosome recycling factor) [Streptomyces coelicolor]
Names used: 16S rRNA methyltransferase [Streptomyces coelicolor]; rsmG [Streptomyces coelicolor]

Nishimura, K.; Johansen, S.K.; Inaoka, T.; Hosaka, T.; Tokuyama, S.; Tahara, Y.; Okamoto, S.; Kawamura, F.; Douthwaite, S.; Ochi, K. Identification of the RsmG methyltransferase target as 16S rRNA nucleotide G527 and characterization of Bacillus subtilis rsmG mutants (2007), J. Bacteriol., 189, 6068-6073.
Organisms: Bacillus subtilis, Bacillus subtilis 168
Natural substrates and products: S-adenosyl-L-methionine + guanine527 in 16S rRNA -> S-adenosyl-L-homocysteine + N7-methylguanine527 in 16S rRNA (the methyltransferase RsmG methylates the N7 position of nucleotide G535 in 16S rRNA of Bacillus subtilis (corresponding to G527 in Escherichia coli). Nucleotide G527 is situated within a hairpin loop (the socalled 530 loop) that is one of the most highly conserved features of 16S rRNA) [Bacillus subtilis, Bacillus subtilis 168]
Substrates and products: S-adenosyl-L-methionine + guanine527 in 16S rRNA -> S-adenosyl-L-homocysteine + N7-methylguanine527 in 16S rRNA (the methyltransferase RsmG methylates the N7 position of nucleotide G535 in 16S rRNA of Bacillus subtilis (corresponding to G527 in Escherichia coli), identification of the exact target site of RsmG methylation) [Bacillus subtilis, Bacillus subtilis 168]
Function: malfunction (the rsmG mutants are as fit as the wild-type strain under the various culture conditions tested) [Bacillus subtilis]

Okamoto, S.; Tamaru, A.; Nakajima, C.; Nishimura, K.; Tanaka, Y.; Tokuyama, S.; Suzuki, Y.; Ochi, K. Loss of a conserved 7-methylguanosine modification in 16S rRNA confers low-level streptomycin resistance in bacteria (2007), Mol. Microbiol., 63, 1096-1106.
Organisms: Escherichia coli, Escherichia coli BW25113
Substrates and products: S-adenosyl-L-methionine + guanine527 in 16S rRNA -> S-adenosyl-L-homocysteine + N7-methylguanine527 in 16S rRNA (GidB is a m7G methyltransferase specific for 16S rRNA, identification of methylated nucleotide) [Escherichia coli, Escherichia coli BW25113]
Function: malfunction (mutations within the gene gidB confer low-level streptomycin resistance. gidB Mmutations emerge spontaneously at a high frequency of 0.000001 and, once emerged, result in vigorous emergence of high-level streptomycin-resistant mutants at a frequency more than 2000 times greater than that seen in wild-type strains) [Escherichia coli]
Variants: mutations within the gene gidB confer low-level streptomycin resistance. gidB mutations emerge spontaneously at a high frequency of 0.000001 and, once emerged, result in vigorous emergence of high-level streptomycin-resistant mutants at a frequency more than 2000 times greater than that seen in wild-type strains [Escherichia coli]
pH optimum: 7.5 (assay at) [Escherichia coli]
Temperature optimum: 37 °C (assay at) [Escherichia coli]
Names used: gidB [Escherichia coli]

Romanowski, M.J.; Bonanno, J.B.; Burley, S.K. Crystal structure of the Escherichia coli glucose-inhibited division protein B (GidB) reveals a methyltransferase fold (2002), Proteins, 47, 563-567.
Organisms: Escherichia coli
Protein: rsmG (P0A6U5)
Subunits: monomer (1 * 23842, MALDI-MS)
Molecular weight: 23840 Da (MALDI-MS); 23842 Da (1 * 23842, MALDI-MS)
Crystal structure: sitting-drop vapor diffusion at 4°C against a reservoir containing 0.1 M of sodium citrate pH 6.5, 15% polyethylene glycol 4000, and 10% isopropanol
Cloning: expression in Escherichia coli BL21
Names used: gidB; glucose-inhibited division protein B

Gregory, S.T.; Demirci, H.; Belardinelli, R.; Monshupanee, T.; Gualerzi, C.; Dahlberg, A.E.; Jogl, G. Structural and functional studies of the Thermus thermophilus 16S rRNA methyltransferase RsmG (2009), RNA, 15, 1693-1704.
Organisms: Thermus thermophilus, Thermus thermophilus HB8 / ATCC 27634 / DSM 579
Protein: rsmG (Q9LCY2) [Thermus thermophilus, Thermus thermophilus HB8 / ATCC 27634 / DSM 579]
Natural substrates and products: S-adenosyl-L-methionine + guanine527 in 16S rRNA -> S-adenosyl-L-homocysteine + N7-methylguanine527 in 16S rRNA (methylations concentrated in the decoding site of the 30S ribosomal subunit may act to fine tune codon recognition in a manner similar to tRNA modifications. The intact 30S subunit is very unlikely to be the natural substrate for Thermus thermophilus RsmG in vivo. This interpretation is consistent with the position of G527 in the intact 30S subunit, where it is buried and would be inaccessible for methylation without substantial unfolding of the local subunit structure. Deproteinized 16S rRNA is the most active substrate in vitro. In vivo, several ribosomal proteins probably begin binding to the nascent 16S rRNA transcript prior to its completion, making an early assembly intermediate a plausible candidate for the biological substrate of RsmG) [Thermus thermophilus, Thermus thermophilus HB8 / ATCC 27634 / DSM 579]
Substrates and products: S-adenosyl-L-methionine + guanine527 in 16S rRNA -> S-adenosyl-L-homocysteine + N7-methylguanine527 in 16S rRNA (the most active substrate for Thermus thermophilus RsmG in vitro is deproteinized 16S rRNA. 30S subunits in their native conformation are not a proper substrate, removal of Mg2+ ions from the subunit is required to open the structure sufficiently to expose elements involved in enzyme binding. Identification of methylated nucleotide) [Thermus thermophilus, Thermus thermophilus HB8 / ATCC 27634 / DSM 579]
Cofactors: S-adenosyl-L-methionine (S-adenosyl-L-methionine is bound in a canonical conformation above the beta-sheet and close to the conserved GxGxG methyltransferase signature motif (residues 8892 between strand beta1 and helix alpha4). The AdoMet cofactor is tightly bound in RsmG and copurifies with the recombinant protein) [Thermus thermophilus]
Metals and ions: Mg2+ (the 30S subunits in their native conformation are not a proper substrate and removal of Mg2+ ions from the subunit is required to open the structure sufficiently to expose elements involved in enzyme binding) [Thermus thermophilus]
Function: malfunction (construction of an rsmG null allele by deleting the rsmG coding sequence and replacing it with htk, encoding a heat-stable kanamycin adenyltransferase. This null allele retains the very N- and C-terminal rsmG coding sequences, in-frame with the htk coding sequence, in order to maintain the rsmGparA overlap and minimize any effects on parA expression. This allele is designated DrsmGThtk2 and the mutant containing this allele is designated HG 917. Thermus thermophilus rsmG mutants are weakly resistant to the aminoglycoside antibiotic streptomycin. Growth competition experiments indicate a physiological cost to loss of RsmG activity, consistent with the conservation of the modification site in the decoding region of the ribosome) [Thermus thermophilus]
Crystal structure: microbatch technique under oil at 4°C. Determination of the structure of RsmG (249 amino acids) in three different crystal forms: the enzyme in complex with the cofactor S-adensosyl-L-methionine, the enzyme in complex with S-adenosyl-L-homocysteine, the enzyme in complex with adenosine monophosphate and S-adenosyl-L-methionine. RsmG X-ray crystal structures at up to 1.5 A resolution. Cofactor-bound crystal structures of RsmG reveals a positively charged surface area remote from the active site that binds an adenosine monophosphate molecule [Thermus thermophilus]
Purification: the AdoMet cofactor is tightly bound in RsmG and copurifies with the recombinant protein [Thermus thermophilus]
Names used: 16S rRNA methyltransferase RsmG [Thermus thermophilus]; gidB [Thermus thermophilus]; ribosomal RNA small subunit methyltransferase G [Thermus thermophilus]; rsmG [Thermus thermophilus]

Benitez-Paez, A.; Villarroya, M.; Armengod, M.E. Regulation of expression and catalytic activity of Escherichia coli RsmG methyltransferase (2012), RNA, 18, 795-806.
Organisms: Escherichia coli
Protein: rsmG (P0A6U5) (gene rsmG encoded in the mnmG-rsmG operon)
Cofactors: S-adenosyl-L-methionine
Activators (+): activity of rsmGp slightly increases by fourfold when cells are grown in minimal media supplemented with glycerol instead of glucose
Function: malfunction (loss of the m7G527 modification confers low-level streptomycin resistance and may affect ribosomal functioning); positively charged residues on the protein surface around the active site, K100/R101, R123, K165, and R197, might play a role in the binding of the incoming 530 loop since their change to alanine impairs the modification function of RsmG; physiological function (RsmG is an S-adenosyl-L-methionine-dependent methyltransferase responsible for the synthesis of m7G527 in the 530 loop of bacterial 16S rRNA. This loop is universally conserved, plays a key role in ribosomal accuracy, and is a target for streptomycin binding, mechanisms controlling RsmG expression and activity, overview. Gene rsmG as part of a bicistronic operon also has its own promoter, which appears, in actively growing cells, as a control device to offset both the relatively low stability of RsmG and inhibition of the operon promoter. Critical importance of some residues located in the active site of Escherichia coli RsmG for the m7G modification process, the residues play a role in rRNA binding and catalysis)
Expression: down-regulated (RsmG levels decrease under conditions that down-regulate rRNA synthesis, but coordination between rRNA and RsmG expression does not seem to occur at the level of transcription initiation); up-regulated (slight induction of rsmGp during stationary phase is independent of the stress-inducible sigma factor RpoS)
Source tissue: cell culture (activity of rsmGp slightly increases by fourfold when cells are grown in minimal media supplemented with glycerol instead of glucose)
Variants: D56A (site-directed mutagenesis of the catalytic residue, the mutant is streptomycin-resistant and shows reduced activity compared to the wild-type enzyme); D71A (site-directed mutagenesis of the S-adenosyl-L-methionine-binding residue, the mutant is streptomycin-resistant and catalytically inactive); D96A (site-directed mutagenesis of the S-adenosyl-L-methionine-binding residue, the mutant is streptomycin-resistant and catalytically inactive); G73A (site-directed mutagenesis of the S-adenosyl-L-methionine-binding residue, the mutant is streptomycin-sensitive and shows reduced activity compared to the wild-type enzyme); G75A (site-directed mutagenesis of the S-adenosyl-L-methionine-binding residue, the mutant is streptomycin-resistant and shows reduced activity compared to the wild-type enzyme); G77A (site-directed mutagenesis of the S-adenosyl-L-methionine-binding residue, the mutant is streptomycin-resistant and catalytically inactive); H53A (site-directed mutagenesis of the catalytic residue, the mutant is partly streptomycin-resistant and shows reduced activity compared to the wild-type enzyme); K100A/R101A (site-directed mutagenesis of the RNA-binding residues, the mutant is streptomycin-resistant and catalytically inactive); K165A (site-directed mutagenesis of the RNA binding residue, the mutant is streptomycin-sensitive, but shows reduced activity compared to the wild-type enzyme); a rsmG null mutant is streptomycin-resistant; P79A (site-directed mutagenesis of the S-adenosyl-L-methionine-binding residue, the mutant is streptomycin-resistant and shows reduced activity compared to the wild-type enzyme); R123A (site-directed mutagenesis of the RNA-binding residue, the mutant is streptomycin-sensitive, but shows reduced activity compared to the wild-type enzyme); R139A (site-directed mutagenesis of the catalytic residue, the mutant is streptomycin-resistant and catalytically inactive); R139K (site-directed mutagenesis of the catalytic residue, the mutant is partly streptomycin-resistant and shows reduced activity compared to the wild-type enzyme); R197A (site-directed mutagenesis of the RNA binding residue, the mutant is streptomycin-resistant and shows reduced activity compared to the wild-type enzyme)
Temperature optimum: 37 °C (assay at)
Cloning: gene rsmG is the second member in a bicistronic operon, rsmG also has its own promoter, RsmG expression might depend on the activity of an inverted repeated region, located between the rsmG promoter and ribosome binding site, which works as a weak transcriptional terminator. Expression of C-terminally His6-tagged and FLAG-tagged RsmG in Escherichia coli TOP10 cells
Purification: recombinant FLAG-tagged RsmG from Escherichia coli TOP10 cells by affinity chromatography
Names used: rsmG; RsmG methyltransferase

Benitez-Paez, A.; Cardenas-Brito, S.; Corredor, M.; Villarroya, M.; Armengod, M.E. Impairing methylations at ribosome RNA, a point mutation-dependent strategy for aminoglycoside resistance: The rsmG case (2014), Biomedica, 34, 41-49.
Organisms: Escherichia coli
Protein: rsmG (P0A6U5)
Natural substrates and products: S-adenosyl-L-methionine + guanine527 in 16S rRNA -> S-adenosyl-L-homocysteine + N7-methylguanine527 in 16S rRNA
Function: malfunction (enzyme loss confers low-level streptomycin resistance and may affect ribosomal functioning)
Variants: G75A (the mutation directly affects the S-adenosyl-L-methionine binding site, presents an almost 4fold loss of affinity and maintains the enzyme active); N39A (inactive)
Cloning: expressed in Escherichia coli BL21(DE3) cells
Names used: rsmG

Abedeera, S.M.; Hawkins, C.M.; Abeysirigunawardena, S.C. RsmG forms stable complexes with premature small subunit rRNA during bacterial ribosome biogenesis (2020), RSC Adv., 10, 22361-22369.
Organisms: Escherichia coli, Escherichia coli K12
Protein: rsmG (P0A6U5) [Escherichia coli, Escherichia coli K12]
Natural substrates and products: the pseudoknot mutant (PKMut) G505A/C507U for 5'-domain RNA is obtained by site-directed mutagenesis. All 5'-domain RNA constructs are extended at the 3'-end to base pair with a fluorophore-labelled complementary DNA oligomer and in vitro transcribed [Escherichia coli, Escherichia coli K12]; S-adenosyl-L-methionine + guanine527 in 16S rRNA -> S-adenosyl-L-homocysteine + N7-methylguanine527 in 16S rRNA [Escherichia coli, Escherichia coli K12]
Substrates and products: RsmG enzyme binds to Escherichia coli small subunit precursor rRNAs. Ability of RsmG to bind various premature small subunit ribosomal RNAs with contrasting affinities, overview. Protein RsmG binds with approximately 15times higher affinity to premature 16S rRNA with the full leader sequence compared to that of mature 16S rRNA. Various r-proteins which bind to the 5'-domain influence RsmG binding. The binding cooperativity between RsmG and r-proteins is sensitive to the maturation status of premature small subunit rRNA. But neither the maturation of 16S rRNA nor the presence of various r-proteins significantly influence the methylation activity of RsmG [Escherichia coli, Escherichia coli K12]; S-adenosyl-L-methionine + guanine527 in 16S rRNA -> S-adenosyl-L-homocysteine + N7-methylguanine527 in 16S rRNA (RsmG binds to 30S 5'-domain and methylates N7 of G527 that is located at the highly conserved 530 loop of 16S helix 18. Substrates rRNAs and are 5'-leader rRNA fragments) [Escherichia coli, Escherichia coli K12]
Function: evolution (the enzyme is part of a SAM-dependent methyltransferase superfamily) [Escherichia coli]; ribosomal assembly proteins differentially stabilize RsmG complexes formed by mature and precursor 30S 5'-domain rRNA, positive and negative cooperativity, respectively, independency of the Mg2+ concentration, overview RsmG preferably binds to a native-like helix 18 structure [Escherichia coli]; physiological function (protein RsmG is a methyltransferase enzyme that is responsible for N7 methylation in G527 of 16S rRNA. The capability of RsmG to bind to premature small subunit rRNA and alter its binding preference to various RNA-protein complexes based on the maturation of rRNA indicates its ability to influence ribosome assembly) [Escherichia coli]
Variants: C172S/A14C (site-directed mutagenesis) [Escherichia coli]
pH optimum: 7.6 (assay at) [Escherichia coli]
Temperature optimum: 37 °C (assay at) [Escherichia coli]
Cloning: gene rsmG, recombinant overexpression of His-tagged wild-type and mutant enzymes in Escherichia coli strain BL21(DE3) [Escherichia coli]
Purification: recombinant His-tagged wild-type and mutant enzymes from Escherichia coli strain BL21(DE3) by nickel affinity chromatography [Escherichia coli]
Names used: ribosomal small subunit methyltransferase G [Escherichia coli]; rsmG [Escherichia coli]